Inactivation of GSDMD by Protease 3C from Human enterovirus 71 (EV71) (Human)
GO-CAM causal activity model. Organism: Homo sapiens, Human enterovirus 71 (strain BRCR).

Activities in causal order:
1. cysteine-type endopeptidase activity, enabled by CASP1 [direct assay: PMID 32109412]
   input: GSDMD [PMID 32109412]
   occurs in: cytosol [PMID 20197547]
   part of: protein maturation [PMID 32109412]
   directly positively regulates (+) step 2 (GSDMD phosphatidylinositol-4,5-bisphosphate binding) [direct assay: PMID 32109412]
2. phosphatidylinositol-4,5-bisphosphate binding, enabled by GSDMD [direct assay: PMID 27281216]
   occurs in: plasma membrane [PMID 32109412]
   part of: pyroptotic inflammatory response [PMID 32109412]
   directly positively regulates (+) step 4 (GSDMD wide pore channel activity) [direct assay: PMID 27281216]
3. cysteine-type endopeptidase activity, enabled by Q66478 [direct assay: PMID 28679757]
   input: GSDMD [PMID 28679757]
   part of: symbiont-mediated suppression of host programmed cell death [PMID 28679757]
   directly negatively regulates (-) step 4 (GSDMD wide pore channel activity) [direct assay: PMID 28679757]
4. wide pore channel activity, enabled by GSDMD [direct assay: PMID 32109412]
   occurs in: plasma membrane [PMID 32109412]
   part of: pyroptotic inflammatory response [PMID 32109412]

Gene products: CASP1, GSDMD, Q66478